Organism: Yersinia enterocolitica serotype O:8 / biotype 1B (strain NCTC 13174 / 8081)

Sub-pathway: 3-deoxy-D-manno-octulosonate from D-ribulose 5-phosphate
Step 2 of 3: 2-dehydro-3-deoxyphosphooctonate aldolase, gene kdsA (YE2427), UniProt A1JRS8, EC 2.5.1.55
  D-arabinose 5-phosphate + phosphoenolpyruvate + H2O = 3-deoxy-alpha-D-manno-2-octulosonate-8-phosphate + phosphate [RHEA:14053]
  Location: Cytoplasm
  Evidence for the pathway: by sequence model

Pathway: 3-deoxy-D-manno-octulosonate biosynthesis (carbohydrate biosynthesis) in Yersinia enterocolitica serotype O:8 / biotype 1B (strain NCTC 13174 / 8081).
